# Hypochromic microcytic anemia
KEGG disease H01196
Category: Hematologic disease

Hypochromic microcytic anemia has been associated with a defect of iron absorption due to reduced iron entry into intestinal cells. Several isoforms of NRAMP2 (SLC11A2) are expressed ubiquitously in recycling endosomes or specifically at the apical membrane of epithelial cells in intestine and kidneys, and can contribute to iron overload, whereas mutations impairing NRAMP2 function cause a form of congenital hypochromic microcytic anemia.

Genes:
(AHMIO1) SLC11A2 (solute carrier family 11 member 2)
(AHMIO2) STEAP3 (STEAP3 metalloreductase)

Pathways:
Ferroptosis (hsa04216)
p53 signaling pathway (hsa04115)
Mineral absorption (hsa04978)

Networks:
Ferroptosis (nt06525)
Lysosome (nt06551)

Subgroups:
Anemia, hypochromic microcytic, with iron overload (AHMIO)

Classification:
Human diseases in ICD-11 classification > 03 Diseases of the blood or blood-forming organs > Anaemias or other erythrocyte disorders > Nutritional or metabolic anaemias > 3A00  Iron deficiency anaemia
Pathway-based classification of diseases > Cellular process > nt06551  Lysosome
Pathway-based classification of diseases > Cellular process > nt06525  Ferroptosis

Cross-references:
ICD-11: 3A00.Y
OMIM: 206100 615234

References:
Mims MP et al. Identification of a human mutation of DMT1 in a patient with microcytic anemia and iron overload. Blood 105:1337-42 (2005) PMID:15459009 [SLC11A2]
Grandchamp B et al. A novel type of congenital hypochromic anemia associated with a nonsense mutation in the STEAP3/TSAP6 gene. Blood 118:6660-6 (2011) PMID:22031863 [STEAP3]
